Organism: Mus musculus
Source: PhosphoSitePlus regulatory sites

Modified sites with a known effect (3):
- T638 phosphorylation: SFKVRYPtVDYNLVR | process: transcription, induced | note: mutant shows increased stability | PMID 24449764
- S693 phosphorylation: PDRKRPEsVYSTSKD | process: transcription, induced | note: mutant shows increased stability | PMID 24449764
- S696 phosphorylation: KRPESVYsTSKDTKY | process: transcription, induced | note: mutant shows increased stability | PMID 24449764

Protein: Dll1 (delta like canonical Notch ligand 1)
Protein type: Cell development/differentiation; Membrane protein, integral; Motility/polarity/chemotaxis
UniProt: Q61483
